Text mining of the figure suggests these Homo sapiens genes: EGFR, EGF, CTNNB1, AXL, BMP4, ARHGAP29, SRC, RHO, TGFA

Caption: Summary of discussed cancer-relevant pathways that activate YAP and TAZ. Depicted are several pathways that activate YAP and TAZ (black boxes/text) along with an indication of how each pathway is altered in cancer (red boxes/text). YAP/TAZ target genes implicated in cancer growth and progression (purple boxes/text) are also shown. Examples of existing drugs that target these pathways or are given (blue boxes/text).
Paper: YAP/TAZ Activation as a Target for Treating Metastatic Cancer. Janine S. A. Warren, et al. Cancers (Basel). 2018 Apr;10(4):115. PMC5923370, F3
Pathway figure: Summary of discussed cancer-relevant pathways that activate YAP and TAZ
